Organism: Acetobacter pasteurianus (Acetobacter turbidans)

Sub-pathway: L-histidine from 5-phospho-alpha-D-ribose 1-diphosphate
Step 7 of 9: Histidinol-phosphate aminotransferase, gene hisC, UniProt P45358, EC 2.6.1.9
  L-histidinol phosphate + 2-oxoglutarate = 3-(imidazol-4-yl)-2-oxopropyl phosphate + L-glutamate [RHEA:23744]
  Cofactors: pyridoxal 5'-phosphate

Pathway: L-histidine biosynthesis (amino-acid biosynthesis) in Acetobacter pasteurianus (Acetobacter turbidans).
